Relations of Homo sapiens NDUFA12 in Recon X, through Pathway Commons
These relations were computed from reaction records, so a cited paper may support only one of the underlying steps.

NDUFA12 catalyses a step that follows the step catalysed by ABAT [PMID 2925663, 7721088, 8155713, 8269919, 8786138, 9417993 and 1 more]; ALDH1B1 [PMID 7180843, 10453733, 11047755, 19185523, 19185524]; ALDH2 [PMID 7180843, 10453733, 11047755, 19185523, 19185524]; ALDH3A2 [PMID 7180843, 10453733, 11047755, 19185523, 19185524]; ALDH7A1 [PMID 7180843, 10453733, 11047755, 19185523, 19185524]; ALDH9A1 [PMID 7180843, 10453733, 11047755, 19185523, 19185524]; CFAP410 [PMID 340460, 2115809, 2923620, 3338458, 7180843, 8401296 and 8 more]; COQ3 [PMID 1965190, 7180843, 7380842, 10777520, 11051212, 19185523 and 1 more]; ENTPD1 [PMID 3081514, 7180843, 19185523, 19185524]; ENTPD3 [PMID 3081514, 7180843, 19185523, 19185524]; ENTPD8 [PMID 3081514, 7180843, 19185523, 19185524]; LEFTY1 [PMID 3597357, 7180843, 9214289, 19185523, 19185524]; MARK1 [PMID 340460, 2115809, 2923620, 3338458, 7180843, 8401296 and 8 more]; PFKL [PMID 340460, 2115809, 2923620, 3338458, 7180843, 8401296 and 8 more]; PFKM [PMID 340460, 2115809, 2923620, 3338458, 7180843, 8401296 and 8 more]; PFKP [PMID 340460, 2115809, 2923620, 3338458, 7180843, 8401296 and 8 more]; PYCR1 [PMID 3597357, 7180843, 9214289, 19185523, 19185524]; PYCR2 [PMID 3597357, 7180843, 9214289, 19185523, 19185524]; PYCR3 [PMID 3597357, 7180843, 9214289, 19185523, 19185524]; VNN1 [PMID 7180843, 10453733, 11047755, 19185523, 19185524]; VNN2 [PMID 7180843, 10453733, 11047755, 19185523, 19185524]; VNN3P [PMID 7180843, 10453733, 11047755, 19185523, 19185524].
NDUFA12 catalyses a step that precedes the step catalysed by ABAT [PMID 2925663, 7721088, 8155713, 8269919, 8786138, 9417993 and 1 more]; ALDH1B1 [PMID 7180843, 10453733, 11047755, 19185523, 19185524]; ALDH2 [PMID 7180843, 10453733, 11047755, 19185523, 19185524]; ALDH3A2 [PMID 7180843, 10453733, 11047755, 19185523, 19185524]; ALDH7A1 [PMID 7180843, 10453733, 11047755, 19185523, 19185524]; ALDH9A1 [PMID 7180843, 10453733, 11047755, 19185523, 19185524]; CFAP410 [PMID 340460, 2115809, 2923620, 3338458, 7180843, 8401296 and 8 more]; ENTPD1 [PMID 3081514, 7180843, 19185523, 19185524]; ENTPD3 [PMID 3081514, 7180843, 19185523, 19185524]; ENTPD8 [PMID 3081514, 7180843, 19185523, 19185524]; LEFTY1 [PMID 3597357, 7180843, 9214289, 19185523, 19185524]; MARK1 [PMID 340460, 2115809, 2923620, 3338458, 7180843, 8401296 and 8 more]; PFKL [PMID 340460, 2115809, 2923620, 3338458, 7180843, 8401296 and 8 more]; PFKM [PMID 340460, 2115809, 2923620, 3338458, 7180843, 8401296 and 8 more]; PFKP [PMID 340460, 2115809, 2923620, 3338458, 7180843, 8401296 and 8 more]; PYCR1 [PMID 3597357, 7180843, 9214289, 19185523, 19185524]; PYCR2 [PMID 3597357, 7180843, 9214289, 19185523, 19185524]; PYCR3 [PMID 3597357, 7180843, 9214289, 19185523, 19185524]; VNN1 [PMID 7180843, 10453733, 11047755, 19185523, 19185524]; VNN2 [PMID 7180843, 10453733, 11047755, 19185523, 19185524]; VNN3P [PMID 7180843, 10453733, 11047755, 19185523, 19185524].
NDUFA12 controls consumption of 4-Aminobutanoate [PMID 2925663, 8155713, 8269919, 8786138, 9417993]; 4-ammoniobutanal [PMID 2925663, 8155713, 8269919, 8786138, 9417993]; coenzyme Q10 [PMID 7180843, 9878551, 11695836, 12231006, 12837546, 14741580 and 5 more].
NDUFA12 controls production of 4-Aminobutanoate [PMID 2925663, 8155713, 8269919, 8786138, 9417993]; 4-ammoniobutanal [PMID 2925663, 8155713, 8269919, 8786138, 9417993]; ubiquinol-10 [PMID 7180843, 19185523, 19185524].
NDUFA12 is in a complex with NDUFA1 [PMID 12611891, 14681455, 16756485, 16828051, 24344204, 30030361]; NDUFA10 [PMID 12611891, 14681455, 16756485, 16828051, 24344204, 30030361]; NDUFA11 [PMID 12611891, 14681455, 15317750, 16756485, 16828051, 24344204 and 1 more]; NDUFA13 [PMID 12611891, 14681455, 15317750, 16756485, 16828051, 24344204 and 1 more]; NDUFA2 [PMID 12611891, 14681455, 15317750, 16756485, 16828051, 24344204 and 1 more]; NDUFA3 [PMID 12611891, 14681455, 16756485, 16828051, 24344204, 30030361]; NDUFA4 [PMID 12611891]; NDUFA5 [PMID 12611891, 14681455, 15317750, 16756485, 16828051, 24344204 and 1 more]; NDUFA6 [PMID 12611891, 14681455, 16756485, 16828051, 24344204, 30030361]; NDUFA7 [PMID 12611891, 14681455, 15317750, 16756485, 16828051, 24344204 and 1 more]; NDUFA8 [PMID 12611891, 14681455, 16756485, 16828051, 24344204, 30030361]; NDUFA9 [PMID 12611891, 14681455, 16756485, 16828051, 24344204, 30030361]; NDUFAB1 [PMID 12611891, 14681455, 16756485, 16828051, 24344204, 30030361]; NDUFB1 [PMID 12611891, 14681455, 16756485, 16828051, 24344204, 30030361]; NDUFB10 [PMID 12611891, 14681455, 16756485, 16828051, 24344204, 30030361]; NDUFB2 [PMID 12611891, 14681455, 16756485, 16828051, 24344204, 30030361]; NDUFB3 [PMID 12611891, 14681455, 16756485, 16828051, 24344204, 30030361]; NDUFB4 [PMID 12611891, 14681455, 16756485, 16828051, 24344204, 30030361]; NDUFB5 [PMID 12611891, 14681455, 16756485, 16828051, 24344204, 30030361]; NDUFB6 [PMID 12611891, 14681455, 16756485, 16828051, 24344204, 30030361]; NDUFB7 [PMID 12611891, 14681455, 16756485, 16828051, 24344204, 30030361]; NDUFB8 [PMID 12611891, 14681455, 16756485, 16828051, 24344204, 30030361]; NDUFB9 [PMID 12611891, 14681455, 16756485, 16828051, 24344204, 30030361]; NDUFC1 [PMID 12611891, 14681455, 16756485, 16828051, 24344204, 30030361]; NDUFC2 [PMID 12611891, 14681455, 16756485, 16828051, 24344204, 30030361].
NDUFA12 is in a complex with NDUFS1 [PMID 12611891, 14681455, 15317750, 16756485, 16828051, 24344204 and 1 more]; NDUFS2 [PMID 12611891, 14681455, 15317750, 16756485, 16828051, 24344204 and 1 more]; NDUFS3 [PMID 12611891, 14681455, 15317750, 16756485, 16828051, 24344204 and 1 more]; NDUFS4 [PMID 12611891, 14681455, 15317750, 16756485, 16828051, 24344204 and 1 more]; NDUFS5 [PMID 12611891, 14681455, 16756485, 16828051, 24344204, 30030361]; NDUFS6 [PMID 12611891, 14681455, 15317750, 16756485, 16828051, 24344204 and 1 more]; NDUFS7 [PMID 12611891, 14681455, 15317750, 16756485, 16828051, 24344204 and 1 more]; NDUFS8 [PMID 12611891, 14681455, 15317750, 16756485, 16828051, 24344204 and 1 more]; NDUFV1 [PMID 12611891, 14681455, 15317750, 16756485, 16828051, 24344204 and 1 more]; NDUFV2 [PMID 12611891, 14681455, 15317750, 16756485, 16828051, 24344204 and 1 more]; NDUFV3 [PMID 12611891, 14681455, 15317750, 16756485, 16828051, 24344204 and 1 more]; TUSC3.